Organism: Homo sapiens
Source: CollecTRI2
Regulator class: DNA-binding transcription factor
Content: signed links from curated resources and from text mining of abstracts (ExTRI2); counts in brackets are statements of an increase or a decrease

Activated targets (1):
- FOXO4 (forkhead box O4): ExTRI2; PMID 34692488

Repressed targets (3):
- CDKN2A (cyclin dependent kinase inhibitor 2A): ExTRI2, SIGNOR (0 up, 5 down); PMID 24623306
- MIR183 (microRNA 183): ExTRI2; PMID 34692488
- CDKN2B (cyclin dependent kinase inhibitor 2B): SIGNOR (0 up, 3 down); PMID 24623306

Targets with no sign in the literature, given a positive sign by the database's default rules (3):
- ITGB1 (integrin subunit beta 1): ExTRI2; PMID 26081979
- PXN (paxillin): ExTRI2; PMID 26081979
- SRC (SRC proto-oncogene, non-receptor tyrosine kinase): ExTRI2; PMID 26081979

Regulator: ZNF304 (zinc finger protein 304)
